RHEA:18057: Watasenia-luciferin 2-monooxygenase

Enzyme classification: EC 1.13.12.8, Watasenia-luciferin 2-monooxygenase
Equation: Watasenia luciferin + O2 = oxidized Watasenia luciferin + hnu + CO2
Left side:
- Watasenia luciferin [Watasenia luciferin(2−)]: CHEBI:58229; formula C26H19N3O9S2, charge -2; SMILES O=c1c(Cc2ccc(OS(=O)(=O)[O-])cc2)nc2c(Cc3ccccc3)[nH]c(-c3ccc(OS(=O)(=O)[O-])cc3)cn1-2
- O2 [dioxygen]: CHEBI:15379; formula O2, charge 0; SMILES O=O
Right side:
- oxidized Watasenia luciferin [oxidized Watasenia luciferin(2−)]: CHEBI:57935; formula C25H19N3O9S2, charge -2; SMILES O=C(Cc1ccc(OS(=O)(=O)[O-])cc1)Nc1ncc(-c2ccc(OS(=O)(=O)[O-])cc2)nc1Cc1ccccc1
- hnu [photon]: CHEBI:30212
- CO2 [carbon dioxide]: CHEBI:16526; formula CO2, charge 0; SMILES O=C=O
Reaction SMILES (left to right): O=C1C(CC2=CC=C(OS(=O)(=O)[O-])C=C2)=N/C2=C(\CC3=CC=CC=C3)N/C(C3=CC=C(OS(=O)(=O)[O-])C=C3)=C\N12.O=O>>O=C(CC1=CC=C(OS(=O)(=O)[O-])C=C1)NC1=NC=C(C2=CC=C(OS(=O)(=O)[O-])C=C2)N=C1CC1=CC=CC=C1.O=C=O
Status: approved, chemically balanced.
Gene Ontology function: GO:0050397 Watasenia-luciferin 2-monooxygenase activity
Cross-references: MetaCyc WATASEMIA-LUCIFERIN-2-MONOOXYGENASE-RXN; KEGG R04078
Comment: Published in: Inoue, S., Kakoi, H. and Goto, T. Squid bioluminescence. III. Isolation and structure of Watasenia luciferin. Tetrahedron Lett., (1976) 2971-2974.

Literature: PMID:12101012, PMID:28032762
